NAD(+) biosynthesis in Mycobacterium tuberculosis (strain ATCC 25177 / H37Ra)

Class: Cofactor biosynthesis

Sub-pathway: deamido-NAD(+) from nicotinate D-ribonucleotide
Step 1 of 1: Probable nicotinate-nucleotide adenylyltransferase, gene nadD (MRA_2447), UniProt A5U5B6, EC 2.7.7.18
  nicotinate beta-D-ribonucleotide + ATP + H(+) = deamido-NAD(+) + diphosphate [RHEA:22860]
  Function: Catalyzes the reversible adenylation of nicotinate mononucleotide (NaMN) to nicotinic acid adenine dinucleotide (NaAD).
  Evidence for the pathway: by sequence model

Sub-pathway: quinolinate from iminoaspartate
Step 1 of 1: Quinolinate synthase, gene nadA (MRA_1604), UniProt A5U2V0, EC 2.5.1.72
  iminosuccinate + dihydroxyacetone phosphate => quinolinate + phosphate + 2 H2O + H(+) [RHEA:25888]
  Cofactors: [4Fe-4S] cluster
  Location: Cytoplasm
  Evidence for the pathway: by sequence model
